I- (cpd00534) in ModelSEED biochemistry

formula I, charge -1, mass 127.0; SMILES [I-]; InChIKey XMBWDFGMSWQBCA-UHFFFAOYSA-M

Synonyms: Hydrogen iodide; Hydroiodic acid; I(-); IODIDE ION; Iodide; hydrogen iodide; iodide; iodide(1-)

KEGG C00708, C05590; MetaCyc CPD-12290, CPD-387; ChEBI 16382; BiGG i

Formed in:
- T4 + AH2 <=> H+ + I- + T3 + A (rxn06466, EC 1.97.1.10)
- NADH + O2 + H+ + 2-iodobenzoate => NAD + CO2 + Catechol + I- (rxn20918, EC 1.14.12.13)
- 3,3',5'-Triiodo-L-thyronine + Donor-H2 <=> H+ + I- + Acceptor + 2-amino-3-[4-(4-hydroxy-3-iodophenoxy)-3-iodophenyl]propanoic acid (rxn20959, EC 1.97.1.10)
- T3 + Donor-H2 <=> H+ + I- + Acceptor + 2-amino-3-[4-(4-hydroxy-3-iodophenoxy)-3-iodophenyl]propanoic acid (rxn20962, EC 1.21.99.3, 1.97.1.11)
- 2-amino-3-[4-(4-hydroxy-3-iodophenoxy)-3-iodophenyl]propanoic acid + Donor-H2 <=> H+ + I- + Acceptor + 3-monoiodo-L-thyronine (rxn22325)
- 3-monoiodo-L-thyronine + Donor-H2 <=> H+ + I- + Acceptor + 4-(4-hydroxyphenoxy)-L-phenylalanine (rxn22326)
- 2-amino-3-[4-(4-hydroxy-3-iodophenoxy)-3-iodophenyl]propanoic acid + Donor-H2 <=> H+ + I- + Acceptor + 3'-T1 (rxn22328)
- 3'-T1 + Donor-H2 <=> H+ + I- + Acceptor + 4-(4-hydroxyphenoxy)-L-phenylalanine (rxn22330)
- T3 + Donor-H2 <=> H+ + I- + Acceptor + 3,5-diiodo-L-thyronine (rxn22331)
- 3,5-diiodo-L-thyronine + Donor-H2 <=> H+ + I- + Acceptor + 3-monoiodo-L-thyronine (rxn22332, EC 1.97.1.11)
- 3,3',5'-Triiodo-L-thyronine + Donor-H2 <=> H+ + I- + Acceptor + 3',5'-diiodo-L-thyronine (rxn22334)
- 3',5'-diiodo-L-thyronine + Donor-H2 <=> H+ + I- + Acceptor + 3'-T1 (rxn22336, EC 1.21.99.4, 1.97.1.10)
- 3,3',5,5'-tetraiodothyronamine + Donor-H2 <=> H+ + I- + Acceptor + 3,3',5-triiodothyronamine (rxn22344)
- 3,3',5,5'-tetraiodothyronamine + Donor-H2 <=> H+ + I- + Acceptor + 3,3',5'-triiodothyronamine (rxn22345)
- 3,3',5-triiodothyronamine + Donor-H2 <=> H+ + I- + Acceptor + 3,3'-T2AM (rxn22347)
- 3,3',5'-triiodothyronamine + Donor-H2 <=> H+ + I- + Acceptor + 3,3'-T2AM (rxn22349)
- 3,3'-T2AM + Donor-H2 <=> H+ + I- + Acceptor + 3-iodothyronamine (rxn22351)
- 3,3'-T2AM + Donor-H2 <=> H+ + I- + Acceptor + 3'-iodothyronamine (rxn22352)
- 3-iodothyronamine + Donor-H2 <=> H+ + I- + Acceptor + T0AM (rxn22354)
- 3'-iodothyronamine + Donor-H2 <=> H+ + I- + Acceptor + T0AM (rxn22356)
- 3,3',5-triiodothyronamine + Donor-H2 <=> H+ + I- + Acceptor + 3,5-T2AM (rxn22357)
- 3,5-T2AM + Donor-H2 <=> H+ + I- + Acceptor + 3-iodothyronamine (rxn22358)
- 3,3',5'-triiodothyronamine + Donor-H2 <=> H+ + I- + Acceptor + 3',5'-T2AM (rxn22360)
- 3',5'-T2AM + Donor-H2 <=> H+ + I- + Acceptor + 3'-iodothyronamine (rxn22362)
- I2 + Thyroglobulin L-tyrosine <=> H+ + I- + Thyroglobulin 3-Iodotyrosine (rxn39906)
- I2 + Thyroglobulin 3-Iodotyrosine <=> H+ + I- + Thyroglobulin 3,5-diiodotyrosine (rxn39907)
- I- [outside] <=> I- [inside] (rxn56074)
Consumed in:
- H2O2 + 2 H+ + 2 I- => 2 H2O + I2 (rxn02022, EC 1.11.1.8)
- H+ + I- + A + 3,3',5'-Triiodo-L-thyronine <=> T4 + AH2 (rxn15663, EC 1.97.1.11)
- NADP + L-Tyrosine + I- <=> NADPH + 3-Iodo-L-tyrosine (rxn16362, EC 1.22.1.1)
- NADP + I- + 3-Iodo-L-tyrosine <=> NADPH + L-Diiodotyrosine (rxn16363, EC 1.22.1.1)
- S-Adenosyl-L-methionine + I- <=> S-Adenosyl-homocysteine + Methyl iodide (rxn16364, EC 2.1.1.165)
- H+ + I- + 3,3',5'-Triiodo-L-thyronine + Acceptor <=> Donor-H2 + 3,3',5,5'-tetraiodo-L-thyronine (rxn17371, EC 1.97.1.11)
- H2O2 + H+ + I- + Thyroglobulin-L-tyrosines <=> 2 H2O + Thyroglobulin-3-iodotyrosines (rxn20940, EC 1.11.1.8)
- H2O2 + H+ + I- + Thyroglobulin-3-iodotyrosines <=> 2 H2O + Thyroglobulin-3-5-diiodotyrosines (rxn20942, EC 1.11.1.8)
- H2O2 + 2 H+ + I- + RH <=> 2 H2O + Iodides (rxn21648, EC 1.11.1.-)
- 2 NADP + L-Tyrosine + 2 I- <=> 2 NADPH + L-Diiodotyrosine (rxn23647, EC 1.21.1.1, 1.22.1.1)
- H+ + I- + T3 + Acceptor <=> Donor-H2 + 3,3',5,5'-tetraiodo-L-thyronine (rxn27329, EC 1.97.1.10)
- H+ + I- + 3-Iodo-L-tyrosine <=> L-Tyrosine + I2 (rxn39404)
- H+ + I- + L-Diiodotyrosine <=> I2 + 3-Iodo-L-tyrosine (rxn39438)
- H2O2 + 2 H+ + I- + RH <=> 2 H2O + Iodides (rxn46793)
- I- + 3,3',5'-Triiodo-L-thyronine + Sulfur-Acceptors <=> H+ + T4 + Donor-H2 (rxn49234)
- I- + T3 + Sulfur-Acceptors <=> H+ + T4 + Donor-H2 (rxn49299)
- H2O2 + H+ + I- + Thyroglobulin L-tyrosine <=> 2 H2O + Thyroglobulin 3-Iodotyrosine (rxn52726)
- H2O2 + H+ + I- + Thyroglobulin 3-Iodotyrosine <=> 2 H2O + Thyroglobulin 3,5-diiodotyrosine (rxn52727)
- H2O2 + H+ + I- <=> H2O + hypoiodite (rxn56710)